Caption: The two-hit vascular model of Alzheimer’s disease (AD) dementia. Vascular factors, such as hypertension and diabetes, and/or genetic risk factors for AD, such as apolipoprotein E ε4 (APOE4), can all lead to cerebrovascular damage (hit 1; green boxes). Within the amyloid-β peptide (Aβ)-independent pathway, cerebrovascular damage leads to blood-brain barrier (BBB) dysfunction and accumulation of blood-derived neurotoxic molecules in the brain, from one hand, and oligemia or reduced cerebral blood volume, from the other. Additionally, within the amyloidogenic Aβ pathway, BBB dysfunction can disrupt Aβ clearance across the BBB and oligemia leads to overexpression and enhanced processing of Aβ precursor protein (APP), which both can promote Aβ accumulation in the brain (hit 2; black boxes). The converging Aβ-independent and Aβ-dependent pathways can each independently and/or synergistically lead to synaptic and neuronal dysfunction, neurodegeneration, and disruption of brain structural and functional connectivity that ultimately leads to dementia.
Paper: Neurovascular Dysfunction and Neurodegeneration in Dementia and Alzheimer’s disease. Amy R. Nelson, et al. Biochim Biophys Acta. ;1862(5):887-900. PMC4821735, F2
Pathway figure: The two-hit vascular model of Alzheimer’s disease (AD) dementia
